A compound

[Properties]
Formula: C6H5Cl3O2
Exact mass: 213.9355
Mol weight: 215.46

[Reactions]
1,2,4-Trichlorobenzene + NADH + H+ + Oxygen <=> this compound + NAD+ (R06831, EC 1.14.12.26)
this compound + NAD+ <=> 3,4,6-Trichlorocatechol + NADH + H+ (R06832, EC 1.3.1.119)

[Pathways]
Chlorocyclohexane and chlorobenzene degradation (map00361)
Metabolic pathways (map01100)
Microbial metabolism in diverse environments (map01120)
Degradation of aromatic compounds (map01220)

The compound described above: 3,4,6-Trichloro-cis-1,2-dihydroxycyclohexa-3,5-diene
KEGG compound C12832

[Cross-references]
PubChem: 583221
NIKKAJI: J2.783.847B
